1-chloro-4-(2,2-dichloro-1-(4-chlorophenyl)ethenyl)-3-(methylsulfonyl)benzene
Homo sapiens, Comparative Toxicogenomics Database, MeSH C055238

1-chloro-4-(2,2-dichloro-1-(4-chlorophenyl)ethenyl)-3-(methylsulfonyl)benzene results in increased expression of mRNA:
- CYP11B1, CYP11B2, STAR (PMID 19900470)

1-chloro-4-(2,2-dichloro-1-(4-chlorophenyl)ethenyl)-3-(methylsulfonyl)benzene results in decreased expression of mRNA:
- CYP21A2 (PMID 19900470)

Interactions in context:
- [1-chloro-4-(2,2-dichloro-1-(4-chlorophenyl)ethenyl)-3-(methylsulfonyl)benzene co-treated with AGT protein] affects the expression of CYP11B1 mRNA (PMID 19900470)
- [1-chloro-4-(2,2-dichloro-1-(4-chlorophenyl)ethenyl)-3-(methylsulfonyl)benzene co-treated with AGT protein] affects the expression of CYP11B2 mRNA (PMID 19900470)
- [1-chloro-4-(2,2-dichloro-1-(4-chlorophenyl)ethenyl)-3-(methylsulfonyl)benzene co-treated with Colforsin] affects the expression of CYP11B1 mRNA (PMID 19900470)
- [1-chloro-4-(2,2-dichloro-1-(4-chlorophenyl)ethenyl)-3-(methylsulfonyl)benzene co-treated with Colforsin] affects the expression of CYP11B2 mRNA (PMID 19900470)
